Text mining of the figure suggests these Homo sapiens genes: TNF, ADAM17, FAS, TRADD, TRAF2, RIPK1

Caption: Comparison of the signalling pathways triggered by TNFR1, Fas and TRAIL agonist receptors. (a) TNFR1 signalling complexes upon TNFα stimulation are depicted in this panel (see also the text). TNFR1 engages first of all the formation of complex I, a survival membrane-bound platform which leads to the activation of the NF-κB pathway, and, in most cases, to cell survival and inflammation. Regardless of the outcome, complex I is processed during activation to give rise to a secondary soluble complex (complex II), that recruits pro-apoptotic components such as the adaptor protein FADD and the caspase-8 to induce apoptosis. Cell death is usually never happening, unless activation of the NF-kB pathway fails, because the latter induce the transcriptional regulation of cellular FLIP (c-FLIP), the main inhibitor of caspase-8. (b) Engagement of Fas, DR4 or DR5, contrary to TNFR1 enable direct recruitment of FADD and caspase-8 at the membrane in complex I. These agonist receptors are thus more prone in triggering apoptosis than TNFR1. Non-apoptotic signal transduction, however, is thought to proceed from a secondary complex coined complex II, which has been described as the FADDosome, Sequestrosome or the MISC (migration signalling complex). The latter leads to the activation of the NF-κB pathway to induce survival, pro-inflammatory and pro-tumoral effects. The secondary necroptotic complex is also depicted for TNFR1, TRAIL receptors and Fas (see text for more details)
Paper: TNF-Related Apoptosis-Inducing Ligand: Non-Apoptotic Signalling. Abderrahmane Guerrache, et al. Cells. 2024 Mar;13(6). PMC10968836, F2
Pathway figure: Comparison of the signalling pathways triggered by TNFR1, Fas and TRAIL agonist receptors
